Possible Homo sapiens genes, matched automatically to the figure's text: STAM, TREM2, MTOR, CTNNB1, SRC, PLIN2, ACAT1, ABCA1, DOK3, GRB2, SOS1, MYD88, JAK2, SMAD2, SMAD3, STAT1

Caption: The functions of TREM2. (A) The extracellular domain of TREM2 contains a V-type immunoglobulin domain, that allows TREM2 to interact with multiple ligands, including membrane phospholipids, lipoprotein (LDL, HDL, VLDL), lapidated apolipoproteins APOE, Aβ plaque, tau protein, myelin debris, apoptotic body, synaptic materials, bacteria, viruses, and DNA. Upon binding to these ligands, TREM2 activates downstream signaling pathways, ultimately leading to the activation of proteins associated with phagocytosis and the reorganization of the cytoskeleton, thereby enhancing the phagocytic capacity of macrophages for these ligands. This process plays a crucial role in the clearance of pathogens, apoptotic cells, abnormal protein deposits, and the maintenance of tissue homeostasis by macrophages. (B) TREM2-deficient macrophages exhibit reduced lipid uptake, upregulation of Plin2 expression, and downregulation of ABCA1 expression, leading to increased formation of lipid droplets and reduced cholesterol efflux. The increased intracellular cholesterol is subsequently esterified into cholesterol ester by ACAT1. Additionally, TREM2 deficiency impairs energy and anabolic metabolism in macrophages. (C) The TREM2/DAP12 signaling pathway intersects with the CSF1R signaling pathway to promote macrophages survival and proliferation by activating the PI3K/AKT-mTOR and Wnt/β-catenin signaling pathways. (D) After binding to LPS, TREM2 negatively regulates the TLR signaling pathway and downregulates the PI3K/AKT and NF-κB signaling pathways to alleviate inflammatory responses. Furthermore, TREM2 effectively reduces neuroinflammation in Alzheimer’s disease mouse models by inhibiting the JAK2-STAT1/STAT3 signaling pathway. Please note that, upon activation, TREM2 promotes inflammatory responses through downstream NF-κB and MAPK signaling pathways (Figure 1). However, depending on cell type or specific stimulation conditions, TREM2 can also exhibit anti-inflammatory effects. (D) highlights the mechanisms underlying its anti-inflammatory role. Image created with BioRender.com
Paper: TREM2+ macrophages: a key role in disease development. Xinxin Wang, et al. Front Immunol. 2025;16(NA). PMC12000036, F2
Pathway figure: Functions of TREM2
